Pathway figure: Candidate driving genetic alterations and their druggability in AYA cancers
Paper: Clinical application of genomic profiling to find druggable targets for adolescent and young adult (AYA) cancer patients with metastasis. Soojin Cha, et al. BMC Cancer. 2016;16:170. PMC4772349, Fig. 2
Possible Homo sapiens genes, matched automatically to the figure's text: NF1, AXIN1, MSX1, FAT1, RASA2, CDKN2C, CTNNB1, CDK6, CDK4, MDM2, POLG, POLE, LIG3, DDB1, PTEN, MTOR, ALK

Caption: Candidate driving genetic alterations and their druggability in AYA cancers. An analysis of WES/WTS and OncoScan™ with our heuristic annotation identified level-1 candidate genetic alterations. By analyzing DAVID and DGIdb, the representative pathway of AYA cancers and druggability were also identified. The druggability is indicated by illustrations of pills; red indicates a direct inhibitor of a candidate target gene, and blue/yellow indicates an inhibitor of a pathway that includes the candidate alterations. AYA07 was excluded from the candidate gene search due to the hypermutation. All candidate genetic alterations are described in Additional file : Table S3
